Reaction: 7,7',9,9'-tetra-cis-lycopene (MNXM1094326) = Lycopene (MNXM736242)
Not balanced or not checked.

The same reaction in each source database:
- BiGG: Lycopene = 7,9,7,9-tetracis-Lycopene

Names: 7,9,7,9-tetracis-lycopene cis-trans-isomerase; Prolycopene isomerase

Source identifiers: BiGG PLYCOI, BiGG PLYCOI_h
MetaNetX MNXR162275
